Organism: Staphylococcus aureus (strain COL)

Sub-pathway: L-ornithine and urea from L-arginine
Step 1 of 1: Arginase, gene arg (SACOL2154), UniProt P60086, EC 3.5.3.1
  L-arginine + H2O = urea + L-ornithine [RHEA:20569]
  Cofactors: Mn(2+)
  Regulation: Allosterically activated by L-arginine.
  Evidence for the pathway: by similarity

Pathway: urea cycle (nitrogen metabolism) in Staphylococcus aureus (strain COL).
